Organism: Escherichia coli K-12
EC: 1.14.12.19

Function
Involved in iron ion binding. Part of the multicomponent 3-phenylpropionate dioxygenase. Converts 3-phenylpropionic acid (PP) and cinnamic acid (CI) into 3-phenylpropionate-dihydrodiol (PP-dihydrodiol) and cinnamic acid-dihydrodiol (CI-dihydrodiol), respectively.

Reactions catalysed
Cinnamic acid + NADH + Oxygen <=> cis-3-(3-Carboxyethenyl)-3,5-cyclohexadiene-1,2-diol + NAD
NADH + Oxygen + 3-phenylpropanoate <=> NAD + cis-3-(Carboxy-ethyl)-3,5-cyclo-hexadiene-1,2-diol
NADH + Oxygen + 3-phenylpropanoate <=> NAD + Cis-3-(3-carboxyethyl)-3,5-cyclohexadiene-1,2-diol
Hydrocinnamic acid + NADH + Oxygen <=> NAD + cis-3-(Carboxy-ethyl)-3,5-cyclo-hexadiene-1,2-diol

Enzyme or complex: 3-phenylpropionate/cinnamic acid dioxygenase subunit alpha (hcaE, UniProt P0ABR5)